Relations of Homo sapiens LINC01003 in Comparative Toxicogenomics Database, through Pathway Commons
This database curates links between chemicals and genes. Its gene-to-gene pairs are inferred by rule, often only because both genes are linked to the same chemical, so the cited papers may not show a direct effect.

LINC01003 has its expression controlled by NOG [PMID 27188386].
LINC01003 is affected by acrylamide [PMID 32763439]; all-trans-retinoic acid [PMID 23724009]; belinostat [PMID 26272509, 27188386]; benzo[a]pyrene [PMID 27901495]; cisplatin [PMID 27392435]; cyclosporin A [PMID 27989131]; dorsomorphin [PMID 27188386]; methylmercury chloride [PMID 28001369]; panobinostat [PMID 26272509, 27188386]; phenylmercury acetate [PMID 26272509, 27188386]; trichostatin A [PMID 26272509, 27188386]; valproic acid [PMID 24935251, 25979313, 26272509, 27188386, 28001369].